Pathway figure: Functional Peptides: Comparing Synthetic and Sequence-Engineered Antibiofilm Pharmaceutics
Paper: Functional Peptides: Comparing Synthetic and Sequence-Engineered Antibiofilm Pharmaceutics. Bilal Aslam, et al. Pharmaceutics. 2026 Apr;18(4). PMC13118460, F9

Caption: Comparative schematic of engineered and synthetic peptide-mediated antibiofilm mechanisms, illustrating global stress-response reprogramming and metabolic activation by engineered peptides versus targeted quorum sensing and regulatory pathway interference by synthetic peptides leading to biofilm destabilization
